Are UMFA (un‐metabolized folic acid) and endocrine disruptor chemicals (EDCs) co‐responsible for sperm degradation? An epigenetic/methylation perspective
Are UMFA (un‐metabolized folic acid) and endocrine disruptor chemicals (EDCs) co‐responsible for sperm degradation? An epigenetic/methylation perspective. Yves Menezo, et al. Andrologia. 2022 Jul;54(6):e14400. PMC9541233, F1

Perturbation in germline methylation/epigenetic process in the male embryo: the impact of UMFA and oxidative stress. (1) Weak DHFR activity (Bailey & Ayling, ) blocks the entry of UMFA into the folate cycle and leads to a Michaelis and Menten effect, a vicious cycle that further inhibits DHFR activity. (2) MTHFR SNPs (Methylenetetrahydrofolate Reductase single nucleotide polymorphisms), especially T677T, reduce MTHFR activity and impair the formation of 5‐MTHF (5 methyl tetrahydrofolate). The cycle pathway between THF and 5‐MTHF can be completely blocked; the cycle can be reversed with an accumulation of UMFA. (3) UMFA and active natural folate 5‐MTHF compete for receptor and transporters (Smith et al. ) in order to enter cells, and this exacerbates the situation by decreasing the availability of the natural folate for homocysteine regeneration. (4) EDCs (endocrine disruptor chemicals) exacerbate a process of undue demethylation via oxidative stress (Menezo et al., ). DHFR, dihydrofolate reductase; FolR1, folate receptor 1; MS, methionine synthase; MTHFR, methylenetetrahydrofolate reductase; SAH, S‐adenosyl homocysteine; SAM, S‐adenosyl‐Methionine; SLC19A1 and A1, folates transporters; THF, tetrahydrofolate

Text mining of the figure suggests these Homo sapiens genes: SLC19A1, SLC46A1, HLA-DRB1, DHFR
